Ligand: [D-Cys(tBu)5]NPS
Type: peptide

Targets:
1. NPS receptor [Npsr1] (antagonist; pA2 6.6; rat; PMID 22342393)
2. NPS receptor [Npsr1] (antagonist; pA2 6.4; mouse)